Pathway figure: Map of DEGs in Oncopig leiomyosarcomas and their functions within the TP53 signaling pathway
Paper: Oncopig Soft-Tissue Sarcomas Recapitulate Key Transcriptional Features of Human Sarcomas. Kyle M. Schachtschneider, et al. Sci Rep. 2017;7:2624. PMC5453942, Figure 3
Candidate Homo sapiens genes, from OCR of the figure and alias matching: CCND1, MDM2, ATR, CDKN2A, CDKN1A, CCND2, TP53, CCNB1, SFN, GADD45B, CCNB3, GADD45G, SESN1, SESN3, RRM2B, FAS, GTSE1, PMAIP1, BAX, PERP, IGFBP3, BID, CYCS, THBS1, SERPINE1, CD82, APAF1, CASP9, CASP3

Caption: Map of DEGs in Oncopig leiomyosarcomas and their functions within the TP53 signaling pathway. Adopted from the KEGG hsa04115 p53 signaling pathway. Green ovals represent genes with elevated expression, red ovals represent genes with reduced expression, and grey ovals represent genes with no expression change in Oncopig leiomyosarcomas compared to controls. Black bars represent inhibition, black arrows represent activation, and blue arrows represent indirect effects.
